BCL6 transcription repressor
Class: protein
Family: BTB (POZ) domain containing TFs
Genes: human BCL6; mouse Bcl6; rat Bcl6

Ligands:
- FX1 (inhibitor, binding, selective; pKd 5.2; human; PMID 27482887)
- JNJ-65234637 (inhibitor, binding; pKd 8.3; human; PMID 36793435)
- compound 8c [PMID: 28760529] (inhibitor, binding; pIC50 6.1; human; PMID 28760529)
- compound 8c [PMID: 28760529] (inhibitor, binding; pIC50 7.0; human; PMID 28760529)
- BCL6 PROTAC 15 (binding; pIC50 6.9; human; PROTAC; PMID 30335946)
- BCL6 PROTAC A19 (binding; pIC50 7.9; human; PROTAC (DC50 0.45 nM in HEK293T cells); PMID 41025654)
- BI-3802 (binding; pIC50 8.5; human; Degrader; PMID 28930682)
- toviblideg (binding; human; Drgrader)